ATP5PF (ATP synthase, H+ transporting, mitochondrial Fo complex, subunit F6)
Signalling relations curated in SPIKE. Organism: Homo sapiens.

Member of: ATPase CF(0) (complex)
Upstream: E2F1 activates (+) ATP5PF by transcription regulation. Generated from Curie catalysis cre905 and reaction () [Calzone 2008, PMID 18319725]
Interacts with: MAP3K3 [PMID 14743216]; SIRT3 (IP) [PMID 19343720]; TNFRSF1B [PMID 14743216]; TNFRSF1A [PMID 14743216]; ATPAF2 (Y2H) [PMID 11410595]; TBK1 [PMID 14743216]; MAP4K4 [PMID 14743216]